long-chain acyl-CoA:NADPH reductase
KEGG reaction R10104

## Equation
Long-chain acyl-CoA + 2 NADPH + 2 H+ <=> Long-chain alcohol + 2 NADP+ + CoA

## Compounds
NADPH (C00005, C21H30N7O17P3)
NADP+ (C00006, C21H29N7O17P3)
CoA (C00010, C21H36N7O16P3S)
H+ (C00080, H)
Long-chain alcohol (C00339, CH3OR)
Long-chain acyl-CoA (C02843, C23H38N7O17P3S(CH2)2n)

## Pathways
Cutin, suberine and wax biosynthesis (map00073)
Biosynthesis of secondary metabolites (map01110)

## Enzymes
alcohol-forming fatty acyl-CoA reductase (NADPH) (EC 1.2.1.84)

## Orthologs
alcohol-forming fatty acyl-CoA reductase (FAR, K13356): human FAR2, FAR1; Arabidopsis MS2, FAR4, FAR5, FAR8, FAR6, CER4, FAR7, FAR1
alcohol-forming fatty acyl-CoA reductase (acrB, K28138)
alcohol-forming fatty acyl-CoA reductase (fcrA, K28139)

## Cross-references
RHEA: 52719
